MNXR168655: reaction in the MetaNetX namespace

Reaction: (4R)-hydroxysphinganine + (11Z)-eicosenoate = N-(11Z-eicosenoyl)-(4R)-hydroxysphinganine + H2O
Mass and charge balanced.
Compounds:
- (4R)-hydroxysphinganine (MNXM1104918; chebi:64124), C18H40NO3, charge 1, SMILES CCCCCCCCCCCCCC[C@@H](O)[C@@H](O)[C@@H]([NH3+])CO
- (11Z)-eicosenoate (MNXM1107952; chebi:32426), C20H37O2, charge -1, SMILES CCCCCCCC/C=C\CCCCCCCCCC(=O)[O-]
- N-(11Z-eicosenoyl)-(4R)-hydroxysphinganine (MNXM147167; chebi:85286), C38H75NO4, charge 0, SMILES CCCCCCCC/C=C\CCCCCCCCCC(=O)N[C@@H](CO)[C@H](O)[C@H](O)CCCCCCCCCCCCCC
- H2O (WATER; mnx:WATER), H2O, charge 0, SMILES [H]O[H]

The same reaction in each source database:
- Rhea 45364: N-(11Z-eicosenoyl)-(4R)-hydroxysphinganine + H2O = (11Z)-eicosenoate + (4R)-hydroxysphinganine
